onjisaponin B
Mus musculus, Comparative Toxicogenomics Database, MeSH C474233

Interactions in context:
- ATG7 gene mutant form results in decreased susceptibility to onjisaponin B (PMID 24248062)
